MNXR159587: Metabolism (Formation/Degradation) of MetAsntyr

Reaction: L-asparagine + L-methionine + L-tyrosine = Methionyl-Asparaginyl-Tyrosine + 2 H2O
Mass and charge balanced.
Compounds:
- L-asparagine (MNXM1107821; chebi:58048), C4H8N2O3, charge 0, SMILES NC(=O)C[C@H]([NH3+])C(=O)[O-]
- L-methionine (MNXM738804; chebi:57844), C5H11NO2S, charge 0, SMILES CSCC[C@H]([NH3+])C(=O)[O-]
- L-tyrosine (MNXM76; chebi:58315), C9H11NO3, charge 0, SMILES [NH3+][C@@H](CC1=CC=C(O)C=C1)C(=O)[O-]
- Methionyl-Asparaginyl-Tyrosine (MNXM744794; biggM:metasntyr), C18H26N4O6S, charge 0, SMILES CSCC[C@@H](N)C(=O)N[C@@H](CC(N)=O)C(=O)N[C@H](CC1=CC=C(O)C=C1)C(=O)O
- H2O (WATER; mnx:WATER), H2O, charge 0, SMILES [H]O[H]

The same reaction in each source database:
- BiGG METASNTYRr (Metabolism (Formation/Degradation) of MetAsntyr): L-Asparagine + L-Methionine + L-Tyrosine = 2 H2O H2O + Methionyl-Asparaginyl-Tyrosine
- VMH METASNTYRr: 2 Water + Methionyl-Asparaginyl-Tyrosine => L-asparagine + L-methionine + L-tyrosine
